# Anethole
KEGG compound C10428
Also called: t-Anethole; trans-Anethole

## Properties
  Formula: C10H12O
  Exact mass: 148.0888
  Mol weight: 148.20

## Reactions
  Isochavicol + S-Adenosyl-L-methionine <=> Anethole + S-Adenosyl-L-homocysteine (R10252, EC 2.1.1.279)

## Pathways
  Phenylpropanoid biosynthesis (map00940)
  Biosynthesis of secondary metabolites (map01110)

## Classification
  Phytochemical compounds > Phenylpropanoids > Monolignols > Others

## Comment
  Same as: D02377

## Cross-references
  CAS: 4180-23-8 104-46-1
  PubChem: 12613
  ChEBI: 35616
  KNApSAcK: C00002713 C00029334
  J-GLOBAL: J4.026F
